RHEA:60116: methylphosphonate hydroxylase

Enzyme classification: EC 1.14.11.71, methylphosphonate hydroxylase
Equation: methylphosphonate + 2-oxoglutarate + O2 = hydroxymethylphosphonate + succinate + CO2
Participants:
- methylphosphonate [methylphosphonate(1−)]: CHEBI:68684; formula CH4O3P, charge -1; SMILES CP(=O)([O-])O
- 2-oxoglutarate [2-oxoglutarate(2−)]: CHEBI:16810; formula C5H4O5, charge -2; SMILES O=C([O-])CCC(=O)C(=O)[O-]
- O2 [dioxygen]: CHEBI:15379; formula O2, charge 0; SMILES O=O
- hydroxymethylphosphonate [hydroxymethylphosphonate(1−)]: CHEBI:71199; formula CH4O4P, charge -1; SMILES O=P([O-])(O)CO
- succinate [succinate(2−)]: CHEBI:30031; formula C4H4O4, charge -2; SMILES O=C([O-])CCC(=O)[O-]
- CO2 [carbon dioxide]: CHEBI:16526; formula CO2, charge 0; SMILES O=C=O
Reaction SMILES (left to right): CP(=O)([O-])O.O=C([O-])CCC(=O)C(=O)[O-].O=O>>O=P([O-])(O)CO.O=C([O-])CCC(=O)[O-].O=C=O
Status: approved, chemically balanced.
Cross-references: MetaCyc RXN-20740; KEGG R12452

Enzymes curated in Swiss-Prot (1 proteins, 1 organisms):
- Gimesia maris (strain ATCC 29201 / DSM 8797 / 534-30) (Planctomyces maris): phnY*, Methylphosphonate hydroxylase (P0DX11; physiological direction left-to-right; experimental; PMID:30810303)

Literature: PMID:30810303
